4-nitrobenzaldehyde
Mus musculus, Comparative Toxicogenomics Database, MeSH C029915

4-nitrobenzaldehyde affects the reduction of protein:
- Akr7a5 (PMID 12604212)

Interactions in context:
- Ethacrynic Acid inhibits the reaction [4-nitrobenzaldehyde affects the reduction of AKR7A5 protein] (PMID 12604212)
- Indomethacin inhibits the reaction [4-nitrobenzaldehyde affects the reduction of AKR7A5 protein] (PMID 12604212)
- Quercetin inhibits the reaction [4-nitrobenzaldehyde affects the reduction of AKR7A5 protein] (PMID 12604212)
- Valproic Acid inhibits the reaction [4-nitrobenzaldehyde affects the reduction of AKR7A5 protein] (PMID 12604212)
- NFE2L2 protein promotes the reaction [sulforaphane results in decreased susceptibility to 4-nitrobenzaldehyde] (PMID 20932822)
